Poxviridae serine/threonine-protein kinase 2
KEGG ortholog K21518
Symbol: VPK2
EC: 2.7.11.1

[Functional classification]
  KEGG Orthology (KO) > Brite Hierarchies > Viral protein families > Viral proteins
  Enzymes > 2. Transferases > 2.7  Transferring phosphorus-containing groups > 2.7.11  Protein-serine/threonine kinases > 2.7.11.1  non-specific serine/threonine protein kinase
  Viral proteins > dsDNA viruses > Poxviridae

[References]
  Lin S and Broyles SS. Vaccinia protein kinase 2: a second essential serine/threonine protein kinase encoded by vaccinia virus. Proc Natl Acad Sci U S A 91:7653-7 (1994) PMID:8052637
